Organism: Escherichia coli K-12 MG1655
General function: response to antibiotic
Specific function: Part of the ABC transporter FtsEX involved in cellular division. Important for assembly or stability of the septal ring.

## Gene Ontology
Function: ATP binding; ATPase activity; cell cycle; cell division; cell division site; cytoplasm; extrinsic component of cytoplasmic side of plasma membrane; extrinsic component of membrane; response to antibiotic

Protein: Cell division ATP-binding protein FtsE (ftsE, b3463, UniProt P0A9R7)